Regulon: HrcA regulon
Organism: Roseiflexus sp. RS-1
Source: RegPrecise 3
Regulator type: Transcription factor
Regulation mode: repressor
Size: 6 genes in 2 operons
Method: comparative genomics reconstruction; positions are relative to the first gene's start codon
Biological process: Heat shock response
Effector: Heat shock
Regulator family: HrcA
Regulator locus tag: RoseRS_3462
Regulog: HrcA - Chloroflexia

Regulated operons:
- groES-groEL. Sites: CTGGCACTCTTCCCTTTTGAGTGCTAA at -148 (score 6.4); TTAGCACTCTTCCGTCGAGAGTGCTAA at -75 (score 7.8). Genes: groES (RoseRS_4130): Heat shock protein 60 family co-chaperone GroES; groEL (RoseRS_4131): Heat shock protein 60 family chaperone GroEL.
- hrcA-grpE-dnaK-dnaJ. Site: CTAGCACTCAATAGTCGAGAGTGCTAA at -190 (score 7.1). Genes: hrcA (RoseRS_3462): Heat-inducible transcription repressor HrcA; grpE (RoseRS_3461): Heat shock protein GrpE; dnaK (RoseRS_3460): Chaperone protein DnaK; dnaJ (RoseRS_3459): Chaperone protein DnaJ.
